Regulon: L10_leader regulon
Species: Clostridium phytofermentans ISDg
Database: RegPrecise 3
Biological process: Ribosome biogenesis
Regulator family: RF00557
Regulog: L10_leader - Clostridiaceae
Regulator type: RNA regulatory element
Size: 2 genes in 1 operons
Method: comparative genomics reconstruction; positions are relative to the first gene's start codon

Regulated operons:
Operon rplJ-rplL
  Element: GCTTAATTCTCACAA... at -180 (score 84.5)
  rplJ: LSU ribosomal protein L10p (P0)
  rplL: LSU ribosomal protein L7/L12 (P1/P2)
